A biochemical reaction

[Equation]
L-Dihydroanticapsin + NAD+ <=> L-Anticapsin + NADH + H+

[Compounds]
- NAD+ (C00003, C21H28N7O14P2)
- NADH (C00004, C21H29N7O14P2)
- H+ (C00080, H)
- L-Dihydroanticapsin (C20940, C9H15NO4)
- L-Anticapsin (C20941, C9H13NO4)

[Substrate-product pairs]
- NAD+ / NADH (RC00001)
- L-Dihydroanticapsin / L-Anticapsin (RC00154)

[Pathways]
- Biosynthesis of various antibiotics (map00998)
- Metabolic pathways (map01100)
- Biosynthesis of secondary metabolites (map01110)

[Modules]
- Bacilysin biosynthesis, prephenate => bacilysin (M00787)

Name of this reaction: L-dihydroanticapsin:NAD+ oxidoreductase
KEGG reaction R10917

[Enzymes]
- dihydroanticapsin dehydrogenase (EC 1.1.1.385)

[Orthologs]
- dihydroanticapsin dehydrogenase (bacC, K19548)

[Cross-references]
- RHEA: 44631
